Relations of Homo sapiens pantetheine in HumanCyc, through Pathway Commons
Pathway Commons derived these pairs by rule from the database's reactions. Any PMIDs belong to those reactions, and may not test the pair.

pantetheine is used to produce (R)-pantothenate [PMID 8934567, 10567687, 11491533, 22155241, 25478849, 32234503]; cysteaminium [PMID 8934567, 10567687, 11491533, 22155241, 25478849, 32234503].